Dendritic cell signalling (part 1 of 4)
published molecular map. Organism: Homo sapiens.

Dendritic cells signaling network

Reactions and influences:
- Gram(-)bacteria => LPS
- TLR4 [Cytoplasm] + TIRAP [Cytoplasm] + MYD88 [Cytoplasm] + MD2 [Cytoplasm] => TLR4-TIRAP-MYD88-MD2 (MD2:TLR4 {active}:TIRAP:MYD88) [Cytoplasm] (catalysed by LPS; .Fitzgerald KA, Rowe DC, Golenbock DT.Endotoxin recognition and signal transduction by the TLR4/MD2-complex. Microbes Infect. 2004 Dec;6(15):1361-7. .Yamamoto M, Sato S, Hemmi H, Sanjo H, Uematsu S, Kaisho T, Hoshino K, Takeuchi O, Kobayashi M, Fujita T, Takeda K, Akira S.Essential role for TIRAP in activation of the signalling cascade shared by TLR2 and TLR4. Nature. 2002 Nov 21;420(6913):324-9. . Medzhitov R, Preston-Hurlburt P, Kopp E, Stadlen A, Chen C, Ghosh S, Janeway CA Jr. MyD88 is an adaptor protein in the hToll/IL-1 receptor family signaling pathways. Mol Cell. 1998 Aug;2(2):253-8. .Re F, Strominger JL. Monomeric recombinant MD-2 binds toll-like receptor 4 tightly and confers lipopolysaccharide responsiveness.J Biol Chem. 2002 Jun 28;277(26):23427-32. Epub 2002 Apr 25. .Beinke S, Robinson MJ, Hugunin M, Ley SC.Lipopolysaccharide activation of the TPL-2/MEK/extracellular signal-regulated kinase mitogen-activated protein kinase cascade is regulated by IkappaB kinase-induced proteolysis of NF-kappaB1 p105. Mol Cell Biol. 2004 Nov;24(21):9658-67. . Salmeron A, Janzen J, Soneji Y, Bump N, Kamens J, Allen H, Ley SC.Direct phosphorylation of NF-kappaB1 p105 by the IkappaB kinase complex on serine 927 is essential for signal-induced p105 proteolysis.J Biol Chem. 2001 Jun 22;276(25):22215-22. Epub 2001 Apr 10. . Waterfield M, Jin W, Reiley W, Zhang M, Sun SC.IkappaB kinase is an essential component of the Tpl2 signaling pathway.Mol Cell Biol. 2004 Jul;24(13):6040-8.; PMID 15596121, 12447441, 9734363, 11976338, 15485931, 11297557, 15199157)
- LPS => TLR4 [Cytoplasm]
- TLR4-TIRAP-MYD88-MD2 (MD2:TLR4 {active}:TIRAP:MYD88) [Cytoplasm] + IRAK4 [Cytoplasm] + IRAK1 [Cytoplasm] => TLR4-TIRAP-MYD88-IRAK4-IRAK1 (TLR4 {active}:TIRAP:MYD88:MD2:IRAK1:IRAK4) [Cytoplasm] (.Yamamoto M, Sato S, Hemmi H, Sanjo H, Uematsu S, Kaisho T, Hoshino K, Takeuchi O, Kobayashi M, Fujita T, Takeda K, Akira S.Essential role for TIRAP in activation of the signalling cascade shared by TLR2 and TLR4. Nature. 2002 Nov 21;420(6913):324-9. .Fitzgerald KA, Rowe DC, Golenbock DT.Endotoxin recognition and signal transduction by the TLR4/MD2-complex. Microbes Infect. 2004 Dec;6(15):1361-7. . Medzhitov R, Preston-Hurlburt P, Kopp E, Stadlen A, Chen C, Ghosh S, Janeway CA Jr. MyD88 is an adaptor protein in the hToll/IL-1 receptor family signaling pathways. Mol Cell. 1998 Aug;2(2):253-8. .Li S, Strelow A, Fontana EJ, Wesche H.IRAK-4: a novel member of the IRAK family with the properties of an IRAK-kinase.Proc Natl Acad Sci U S A. 2002 Apr 16;99(8):5567-72. .Horng T, Barton GM, Flavell RA, Medzhitov R.The adaptor molecule TIRAP provides signalling specificity for Toll-like receptors.Nature. 2002 Nov 21;420(6913):329-33.; PMID 12447441, 15596121, 9734363, 11960013, 12447442)
- TLR4-TIRAP-MYD88-IRAK4-IRAK1 (TLR4 {active}:TIRAP:MYD88:MD2:IRAK1:IRAK4) [Cytoplasm] => IRAK1 {phosphorylated} [Cytoplasm] (inhibited by IRAK-M [Cytoplasm]; .Kobayashi K, Hernandez LD, Galan JE, Janeway CA Jr, Medzhitov R, Flavell RA.IRAK-M is a negative regulator of Toll-like receptor signaling. Cell. 2002 Jul 26;110(2):191-202. .Gohda J, Matsumura T, Inoue J. TNFR-associated factor (TRAF) 6 is essential for MyD88-dependent pathway but not toll/IL-1 receptor domain-containing adaptor-inducing IFN-beta (TRIF)- dependent pathway in TLR signaling.J Immunol. 2004 Sep 1;173(5):2913-7. .Li S, Strelow A, Fontana EJ, Wesche H.IRAK-4: a novel member of the IRAK family with the properties of an IRAK-kinase.Proc Natl Acad Sci U S A. 2002 Apr 16;99(8):5567-72. .Kollewe C, Mackensen AC, Neumann D, Knop J, Cao P,Li S, Wesche H, Martin MU. Sequential autophosphorylation steps in the interleukin-1 receptor-associated kinase-1 regulate its availability as an adapter in interleukin-1 signaling.J Biol Chem. 2004 Feb 13;279(7):5227-36. Epub 2003 Nov 18. .Beinke S, Robinson MJ, Hugunin M, Ley SC.Lipopolysaccharide activation of the TPL-2/MEK/extracellular signal-regulated kinase mitogen-activated protein kinase cascade is regulated by IkappaB kinase-induced proteolysis of NF-kappaB1 p105. Mol Cell Biol. 2004 Nov;24(21):9658-67. . Salmeron A, Janzen J, Soneji Y, Bump N, Kamens J, Allen H, Ley SC.Direct phosphorylation of NF-kappaB1 p105 by the IkappaB kinase complex on serine 927 is essential for signal-induced p105 proteolysis.J Biol Chem. 2001 Jun 22;276(25):22215-22. Epub 2001 Apr 10. . Waterfield M, Jin W, Reiley W, Zhang M, Sun SC.IkappaB kinase is an essential component of the Tpl2 signaling pathway.Mol Cell Biol. 2004 Jul;24(13):6040-8.; PMID 12150927, 15322147, 11960013, 14625308, 15485931, 11297557, 15199157)
- IRAK1 {phosphorylated} [Cytoplasm] + TRAF6 [Cytoplasm] => IRAK1-TRAF6 complex (IRAK1:TRAF6) [Cytoplasm] (inhibited by IRAK-M [Cytoplasm]; .Kobayashi K, Hernandez LD, Galan JE, Janeway CA Jr, Medzhitov R, Flavell RA.IRAK-M is a negative regulator of Toll-like receptor signaling. Cell. 2002 Jul 26;110(2):191-202.; PMID 12150927)
- p38 [Cytoplasm] => p38 [Cytoplasm] (catalysed by MKK3 [Cytoplasm], MKK6 [Cytoplasm], MKK4 [Cytoplasm], IRAK1-TRAF6 complex (IRAK1:TRAF6) [Cytoplasm]; Deacon, K. & Blank, J. L. Characterization of the mitogen-activated protein kinase kinase 4 (MKK4)/c-Jun NH2-terminal kinase 1 and MKK3/p38 pathways regulated by MEK kinases 2 and 3. MEK kinase 3 activates MKK3 but does not cause activation of p38 kinase in vivo. J Biol Chem 272, 14489-96 (1997). . Cathy Tournier,Chen Dong, Tod K. Turner, Stephen N. Jones, Richard A. Flavell, and Roger J. Davis. MKK7 is an essential component of the JNK signal transduction pathway activated by proinflammatory cytokines. Genes Dev. 2001 June 1; 15(11): 1419–1426. .Yu Y, Zeng H, Lyons S, Carlson A, Merlin D, Neish AS, Gewirtz AT. TLR5-mediated activation of p38 MAPK regulates epithelial IL-8 expression via posttranscriptional mechanism. Am J Physiol Gastrointest Liver Physiol. 2003 Aug;285(2):G282-90. Epub 2003 Apr 17. .Hayashi F, Smith KD, Ozinsky A, Hawn TR, Yi EC, Goodlett DR, Eng JK, Akira S, Underhill DM, Aderem A.The innate immune response to bacterial flagellin is mediated by Toll-like receptor 5. Nature. 2001 Apr 26;410(6832):1099-103.; PMID 9162092, 11390361, 12702497, 11323673)
- IRAK1-TRAF6 complex (IRAK1:TRAF6) [Cytoplasm] => MEKK3 [Cytoplasm] (.Qin J, Yao J, Cui G, Xiao H, Kim TW, Fraczek J, Wightman P, Sato S, Akira S, Puel A, Casanova JL, Su B, Li X.TLR8-mediated NF-kappaB and JNK activation are TAK1-independent and MEKK3-dependent.J Biol Chem. 2006 Jul 28;281(30):21013-21. Epub 2006 May 31.; PMID 16737960)
- IRAK1-TRAF6 complex (IRAK1:TRAF6) [Cytoplasm] + TAK1-TAB1-TAB2 complex (TAB2:TAB1:TAK1) [Cytoplasm] => TRAF6/TAB1/2/TAK1 (TAB2 {phosphorylated}:TAB1:TRAF6:TAK1 {phosphorylated}) [Cytoplasm] (catalysed by TRIF:TAB1:TLR3 {phosphorylated, active} [Endosome]; . Chen Wang1,2, Li Deng1,2, Mei Hong1, Giridhar R. Akkaraju1, Jun-ichiro Inoue3 and Zhijian J. Chen. TAK1 is a ubiquitin-dependent kinase of MKK and IKK. Nature 412, 346-351 (19 July 2001) . Takaesu, G. et al. TAB2, a novel adaptor protein, mediates activation of TAK1 MAPKKK by linking TAK1 to TRAF6 in the IL-1 signal transduction pathway. Mol. Cell 5, 649-658 (2000) .Deng, L. et al. Activation of the IkappaB kinase complex requires a dimeric ubiquitin conjugating enzyme complex and a unique polyubiquitin chain. Cell 103, 351-361 (2000). . Jiang Z, Zamanian-Daryoush M, Nie H, Silva AM, Williams BR, Li X. Poly(I-C)-induced Toll-like receptor 3 (TLR3)-mediated activation of NFkappa B and MAP kinase is through an interleukin-1 receptor-associated kinase (IRAK)-independent pathway employing the signaling components TLR3-TRAF6-TAK1-TAB2-PKR . J Biol Chem. 2003 May 9;278(19):16713-9. .Beinke S, Robinson MJ, Hugunin M, Ley SC.Lipopolysaccharide activation of the TPL-2/MEK/extracellular signal-regulated kinase mitogen-activated protein kinase cascade is regulated by IkappaB kinase-induced proteolysis of NF-kappaB1 p105. Mol Cell Biol. 2004 Nov;24(21):9658-67. . Salmeron A, Janzen J, Soneji Y, Bump N, Kamens J, Allen H, Ley SC.Direct phosphorylation of NF-kappaB1 p105 by the IkappaB kinase complex on serine 927 is essential for signal-induced p105 proteolysis.J Biol Chem. 2001 Jun 22;276(25):22215-22. Epub 2001 Apr 10. . Waterfield M, Jin W, Reiley W, Zhang M, Sun SC.IkappaB kinase is an essential component of the Tpl2 signaling pathway.Mol Cell Biol. 2004 Jul;24(13):6040-8.; PMID 11460167, 10882101, 11057907, 12609980, 15485931, 11297557, 15199157)
- IRAK1-TRAF6 complex (IRAK1:TRAF6) [Cytoplasm] => MEKK1 [Cytoplasm] (.Kopp E, Medzhitov R, Carothers J, Xiao C, Douglas I, Janeway CA, Ghosh S.ECSIT is an evolutionarily conserved intermediate in the Toll/IL-1 signal transduction pathway.Genes Dev. 1999 Aug 15;13(16):2059-71.; PMID 10465784)
- ATF2 [Cytoplasm] => ATF2 {phosphorylated} [Cytoplasm] (catalysed by p38 [Cytoplasm]; Deacon, K. & Blank, J. L. Characterization of the mitogen-activated protein kinase kinase 4 (MKK4)/c-Jun NH2-terminal kinase 1 and MKK3/p38 pathways regulated by MEK kinases 2 and 3. MEK kinase 3 activates MKK3 but does not cause activation of p38 kinase in vivo. J Biol Chem 272, 14489-96 (1997).; PMID 9162092)
- C-JUN {phosphorylated, active} [Cytoplasm] + ATF2 {phosphorylated} [Cytoplasm] => C-JUNp/ATF2p (ATF2 {phosphorylated, active}:C-JUN {phosphorylated, active}) [Cytoplasm] (association; Deacon K, Blank JL. Characterization of the mitogen-activated protein kinase kinase 4 (MKK4)/c-Jun NH2-terminal kinase 1 and MKK3/p38 pathways regulated by MEK kinases 2 and 3. MEK kinase 3 activates MKK3 but does not cause activation of p38 kinase in vivo.J Biol Chem. 1997 May 30;272(22):14489-96.; PMID 9162092)
- C-JUNp/ATF2p (ATF2 {phosphorylated, active}:C-JUN {phosphorylated, active}) [Cytoplasm] => C-JUNp/ATF2p (C-JUN {phosphorylated, active}:ATF2 {phosphorylated, active}) [Nucleus] (transport)
- C-JUNp/ATF2p (C-JUN {phosphorylated, active}:ATF2 {phosphorylated, active}) [Nucleus] => IL6 mRNA [Nucleus] (transcription; . Paludan SR.Requirements for the induction of interleukin-6 by herpes simplex virus-infected leukocytes. J Virol. 2001 Sep;75(17):8008-15.; PMID 11483745)
- C-JUNp/ATF2p (C-JUN {phosphorylated, active}:ATF2 {phosphorylated, active}) [Nucleus] => C-JUNp/ATF2p (C-JUN {phosphorylated, active}:ATF2 {phosphorylated, active}) [Nucleus] (transcription)
- C-JUNp/ATF2p (C-JUN {phosphorylated, active}:ATF2 {phosphorylated, active}) [Nucleus] => CXCL10 mRNA [Nucleus] (transcription; .Nakamichi K, Saiki M, Sawada M, Yamamuro Y, Morimoto K, Kurane I. Double-stranded RNA stimulates chemokine expression in microglia through vacuolar pH-dependent activation of intracellular signaling pathways.J Neurochem. 2005 Oct;95(1):273-83.; PMID 16181431)
- C-JUNp/ATF2p (C-JUN {phosphorylated, active}:ATF2 {phosphorylated, active}) [Nucleus] => CCL5 mRNA [Nucleus] (transcription; . Boehlk S, Fessele S, Mojaat A, Miyamoto NG, Werner T, Nelson EL, Schlondorff D, Nelson PJ. ATF and Jun transcription factors, acting through an Ets/CRE promoter module, mediate lipopolysaccharide inducibility of the chemokine RANTES in monocytic Mono Mac 6 cells. Eur J Immunol. 2000 Apr;30(4):1102-12.; PMID 10760799)
- C-JUNp/ATF2p (C-JUN {phosphorylated, active}:ATF2 {phosphorylated, active}) [Nucleus] => IL1b mRNA [Nucleus] (transcription; Diego Laderach, Daniel Compagno, Olivier Danos William Vainchenker and Anne Galy.RNA Interference Shows Critical Requirement for NF-{kappa}B p50 in the Production of IL-12 by Human Dendritic Cells. Diego Laderach, Daniel Compagno, Olivier Danos William Vainchenker and Anne Galy. The Journal of Immunology, 2003, 171: 1750-1757.\ Alexopoulou L, Holt AC, Medzhitov R, Flavell RA. Recognition of double-stranded RNA and activation of NF-kappaB by Toll-like receptor 3. Nature. 2001 Oct 18;413(6857):732-8.; PMID 12902474, 11607032)
- C-JUNp/ATF2p (C-JUN {phosphorylated, active}:ATF2 {phosphorylated, active}) [Nucleus] => IFNB mRNA [Nucleus] (transcription; Kim, T., Kim, T. Y., Lee, W. G., Yim, J. & Kim, T. K. Signaling pathways to the assembly of an interferon-beta enhanceosome. Chemical genetic studies with a small molecule. J Biol Chem 275, 16910-7 (2000). Deacon, K. & Blank, J. L. Characterization of the mitogen-activated protein kinase kinase 4 (MKK4)/c-Jun NH2-terminal kinase 1 and MKK3/p38 pathways regulated by MEK kinases 2 and 3. MEK kinase 3 activates MKK3 but does not cause activation of p38 kinase in vivo. J Biol Chem 272, 14489-96 (1997).; PMID 10747925, 9162092)
- IFNB mRNA [Nucleus] => IFNB [Cytoplasm] (. David E. Levy and Adolfo García-Sastreb. The virus battles: IFN induction of the antiviral state and mechanisms of viral evasion. Cytokine & Growth Factor Reviews Volume 12, Issues 2-3 , June 2001, Pages 143-156 .Owen W. Nadeauab, Paul Domanskiab, Anna Usachevaac, Shahab Uddind, Leonidas C. Plataniasd, Paula Pithae, Regina Razf, David Levyf, Beata Majchrzakg, Eleanor Fishg, and Oscar R. Colamonici. The Proximal Tyrosines of the Cytoplasmic Domain of the beta Chain of the Type I Interferon Receptor Are Essential for Signal Transducer and Activator of Transcription (Stat) 2 Activation.J Biol Chem, Vol. 274, Issue 7, 4045-4052, February 12, 1999; PMID 11325598, 9933596)
- IFNB [Cytoplasm] => IFNB (. David E. Levy and Adolfo García-Sastreb. The virus battles: IFN induction of the antiviral state and mechanisms of viral evasion. Cytokine & Growth Factor Reviews Volume 12, Issues 2-3 , June 2001, Pages 143-156 .Owen W. Nadeauab, Paul Domanskiab, Anna Usachevaac, Shahab Uddind, Leonidas C. Plataniasd, Paula Pithae, Regina Razf, David Levyf, Beata Majchrzakg, Eleanor Fishg, and Oscar R. Colamonici. The Proximal Tyrosines of the Cytoplasmic Domain of the beta Chain of the Type I Interferon Receptor Are Essential for Signal Transducer and Activator of Transcription (Stat) 2 Activation.J Biol Chem, Vol. 274, Issue 7, 4045-4052, February 12, 1999; PMID 11325598, 9933596)
- IFNB [Cytoplasm] => RNF125 [Cytoplasm] (. Arimoto KI, Takahashi H, Hishiki T, Konishi H, Fujita T, Shimotohno K.Negative regulation of the RIG-I signaling by the ubiquitin ligase RNF125.Proc Natl Acad Sci U S A. 2007 Apr 25; PMID 17460044)
- IFNB [Cytoplasm] => MDA-5 mRNA [Nucleus] (transcription; . Kang DC,Gopalkrishnan RV,Lin L,Randolph A,Valerie K,Pestka S,Fisher PB.Expression analysis and genomic characterization of human melanoma differentiation associated gene-5, mda-5: a novel type I interferon-responsive apoptosis-inducing gene.Oncogene. 2004 Mar 4;23(9):1789-800; PMID 14676839)
- IFNB => IFNAR1-IFNAR2 complex (IFNAR1 {active}:IFNAR2 {active}) [Cytoplasm] (. David E. Levy and Adolfo García-Sastreb. The virus battles: IFN induction of the antiviral state and mechanisms of viral evasion. Cytokine & Growth Factor Reviews Volume 12, Issues 2-3 , June 2001, Pages 143-156 .Owen W. Nadeauab, Paul Domanskiab, Anna Usachevaac, Shahab Uddind, Leonidas C. Plataniasd, Paula Pithae, Regina Razf, David Levyf, Beata Majchrzakg, Eleanor Fishg, and Oscar R. Colamonici. The Proximal Tyrosines of the Cytoplasmic Domain of the beta Chain of the Type I Interferon Receptor Are Essential for Signal Transducer and Activator of Transcription (Stat) 2 Activation.J Biol Chem, Vol. 274, Issue 7, 4045-4052, February 12, 1999; PMID 11325598, 9933596)
- JAK1 [Cytoplasm] => JAK1 {phosphorylated} [Cytoplasm] (catalysed by IFNAR1-IFNAR2 complex (IFNAR1 {active}:IFNAR2 {active}) [Cytoplasm], IFNGR1-IFNGR2 complex (IFNGR1 {active}:IFNGR2 {active}) [Cytoplasm]; Kotenko SV, Izotova LS, Pollack BP, Mariano TM, Donnelly RJ, Muthukumaran G, Cook JR, Garotta G, Silvennoinen O, Ihle JN, et al. Interaction between the components of the interferon gamma receptor complex. J Biol Chem. 1995 Sep 8;270(36):20915-21. . David E. Levy and Adolfo García-Sastreb. The virus battles: IFN induction of the antiviral state and mechanisms of viral evasion. Cytokine & Growth Factor Reviews Volume 12, Issues 2-3 , June 2001, Pages 143-156 .Owen W. Nadeauab, Paul Domanskiab, Anna Usachevaac, Shahab Uddind, Leonidas C. Plataniasd, Paula Pithae, Regina Razf, David Levyf, Beata Majchrzakg, Eleanor Fishg, and Oscar R. Colamonici. The Proximal Tyrosines of the Cytoplasmic Domain of the beta Chain of the Type I Interferon Receptor Are Essential for Signal Transducer and Activator of Transcription (Stat) 2 Activation.J Biol Chem, Vol. 274, Issue 7, 4045-4052, February 12, 1999 . Muller M, Briscoe J, Laxton C, Guschin D, Ziemiecki A, Silvennoinen O, Harpur AG, Barbieri G, Witthuhn BA, Schindler C, et al.The protein tyrosine kinase JAK1 complements defects in interferon-alpha/beta and -gamma signal transduction. Nature. 1993 Nov 11;366(6451):129-35. Dalpke A, Heeg K, Bartz H, Baetz A. Regulation of innate immunity by suppressor of cytokine signaling (SOCS) proteins. Immunobiology. 2008;213(3-4):225-35.; PMID 7673114, 11325598, 9933596, 8232552, 18406369)
- TYK2 [Cytoplasm] => TYK2 {phosphorylated} [Cytoplasm] (catalysed by IFNAR1-IFNAR2 complex (IFNAR1 {active}:IFNAR2 {active}) [Cytoplasm]; . David E. Levy and Adolfo García-Sastreb. The virus battles: IFN induction of the antiviral state and mechanisms of viral evasion. Cytokine & Growth Factor Reviews Volume 12, Issues 2-3 , June 2001, Pages 143-156 .Owen W. Nadeauab, Paul Domanskiab, Anna Usachevaac, Shahab Uddind, Leonidas C. Plataniasd, Paula Pithae, Regina Razf, David Levyf, Beata Majchrzakg, Eleanor Fishg, and Oscar R. Colamonici. The Proximal Tyrosines of the Cytoplasmic Domain of the beta Chain of the Type I Interferon Receptor Are Essential for Signal Transducer and Activator of Transcription (Stat) 2 Activation.J Biol Chem, Vol. 274, Issue 7, 4045-4052, February 12, 1999 . Muller M, Briscoe J, Laxton C, Guschin D, Ziemiecki A, Silvennoinen O, Harpur AG, Barbieri G, Witthuhn BA, Schindler C, et al.The protein tyrosine kinase JAK1 complements defects in interferon-alpha/beta and -gamma signal transduction. Nature. 1993 Nov 11;366(6451):129-35.; PMID 11325598, 9933596, 8232552)
- STAT1 [Cytoplasm] => STAT1 {phosphorylated} [Cytoplasm] (catalysed by TYK2 {phosphorylated} [Cytoplasm], JAK1 {phosphorylated} [Cytoplasm], JAK2 {phosphorylated} [Cytoplasm]; possibly inhibited by SOCS3 [Cytoplasm]; Song MM, Shuai K. The suppressor of cytokine signaling (SOCS) 1 and SOCS3 but not SOCS2 proteins inhibit interferon-mediated antiviral and antiproliferative activities. J Biol Chem. 1998 Dec 25;273(52):35056-62. Woldman I, Varinou L, Ramsauer K, Rapp B, Decker T. The Stat1 binding motif of the interferon-gamma receptor is sufficient to mediate Stat5 activation and its repression by SOCS3. J Biol Chem. 2001 Dec 7;276(49):45722-8. . David E. Levy and Adolfo Garcia­Sastre. The virus battles: IFN induction of the antiviral state and mechanisms of viral evasion. Cytokine & Growth Factor Reviews Volume 12, Issues 2-3 , June 2001, Pages 143-156 .Owen W. Nadeauab, Paul Domanskiab, Anna Usachevaac, Shahab Uddind, Leonidas C. Plataniasd, Paula Pithae, Regina Razf, David Levyf, Beata Majchrzakg, Eleanor Fishg, and Oscar R. Colamonici. The Proximal Tyrosines of the Cytoplasmic Domain of the beta Chain of the Type I Interferon Receptor Are Essential for Signal Transducer and Activator of Transcription (Stat) 2 Activation.J Biol Chem, Vol. 274, Issue 7, 4045-4052, February 12, 1999 . Muller M, Briscoe J, Laxton C, Guschin D, Ziemiecki A, Silvennoinen O, Harpur AG, Barbieri G, Witthuhn BA, Schindler C, et al.The protein tyrosine kinase JAK1 complements defects in interferon-alpha/beta and -gamma signal transduction. Nature. 1993 Nov 11;366(6451):129-35. Komatsu T, Takeuchi K, Yokoo J, Gotoh B.Sendai virus C protein impairs both phosphorylation and dephosphorylation processes of Stat1.FEBS Lett. 2002 Jan 30;511(1-3):139-44. .Takeuchi K, Kadota SI, Takeda M, Miyajima N, Nagata K.Measles virus V protein blocks interferon (IFN)-alpha/beta but not IFN-gamma signaling by inhibiting STAT1 and STAT2 phosphorylation.FEBS Lett. 2003 Jun 19;545(2-3):177-82.; PMID 9857039, 11577084, 11325598, 9933596, 8232552, 11821064, 12804771)
- STAT2 [Cytoplasm] => STAT2 {phosphorylated} [Cytoplasm] (catalysed by TYK2 {phosphorylated} [Cytoplasm], JAK1 {phosphorylated} [Cytoplasm]; . David E. Levy and Adolfo García-Sastreb. The virus battles: IFN induction of the antiviral state and mechanisms of viral evasion. Cytokine & Growth Factor Reviews Volume 12, Issues 2-3 , June 2001, Pages 143-156 .Owen W. Nadeauab, Paul Domanskiab, Anna Usachevaac, Shahab Uddind, Leonidas C. Plataniasd, Paula Pithae, Regina Razf, David Levyf, Beata Majchrzakg, Eleanor Fishg, and Oscar R. Colamonici. The Proximal Tyrosines of the Cytoplasmic Domain of the beta Chain of the Type I Interferon Receptor Are Essential for Signal Transducer and Activator of Transcription (Stat) 2 Activation.J Biol Chem, Vol. 274, Issue 7, 4045-4052, February 12, 1999 . Muller M, Briscoe J, Laxton C, Guschin D, Ziemiecki A, Silvennoinen O, Harpur AG, Barbieri G, Witthuhn BA, Schindler C, et al.The protein tyrosine kinase JAK1 complements defects in interferon-alpha/beta and -gamma signal transduction. Nature. 1993 Nov 11;366(6451):129-35. .Takeuchi K, Kadota SI, Takeda M, Miyajima N, Nagata K.Measles virus V protein blocks interferon (IFN)-alpha/beta but not IFN-gamma signaling by inhibiting STAT1 and STAT2 phosphorylation.FEBS Lett. 2003 Jun 19;545(2-3):177-82.; PMID 11325598, 9933596, 8232552, 12804771)
- STAT1 {phosphorylated} [Cytoplasm] + IRF9 [Cytoplasm] + STAT2 {phosphorylated} [Cytoplasm] => STAT1-IRF9-STAT2 (ISGF3)complex (STAT2 {phosphorylated}:STAT1 {phosphorylated}:IRF9) [Cytoplasm] (. David E. Levy and Adolfo García-Sastreb. The virus battles: IFN induction of the antiviral state and mechanisms of viral evasion. Cytokine & Growth Factor Reviews Volume 12, Issues 2-3 , June 2001, Pages 143-156 .Owen W. Nadeauab, Paul Domanskiab, Anna Usachevaac, Shahab Uddind, Leonidas C. Plataniasd, Paula Pithae, Regina Razf, David Levyf, Beata Majchrzakg, Eleanor Fishg, and Oscar R. Colamonici. The Proximal Tyrosines of the Cytoplasmic Domain of the beta Chain of the Type I Interferon Receptor Are Essential for Signal Transducer and Activator of Transcription (Stat) 2 Activation.J Biol Chem, Vol. 274, Issue 7, 4045-4052, February 12, 1999 . Muller M, Briscoe J, Laxton C, Guschin D, Ziemiecki A, Silvennoinen O, Harpur AG, Barbieri G, Witthuhn BA, Schindler C, et al.The protein tyrosine kinase JAK1 complements defects in interferon-alpha/beta and -gamma signal transduction. Nature. 1993 Nov 11;366(6451):129-35.; PMID 11325598, 9933596, 8232552)
- STAT1-IRF9-STAT2 (ISGF3)complex (STAT2 {phosphorylated}:STAT1 {phosphorylated}:IRF9) [Cytoplasm] => STAT1-IRF9-STAT2 (ISGF3)complex (STAT1 {phosphorylated}:STAT2 {phosphorylated}:IRF9) [Nucleus] (transport; . David E. Levy and Adolfo García-Sastreb. The virus battles: IFN induction of the antiviral state and mechanisms of viral evasion. Cytokine & Growth Factor Reviews Volume 12, Issues 2-3 , June 2001, Pages 143-156 .Owen W. Nadeauab, Paul Domanskiab, Anna Usachevaac, Shahab Uddind, Leonidas C. Plataniasd, Paula Pithae, Regina Razf, David Levyf, Beata Majchrzakg, Eleanor Fishg, and Oscar R. Colamonici. The Proximal Tyrosines of the Cytoplasmic Domain of the beta Chain of the Type I Interferon Receptor Are Essential for Signal Transducer and Activator of Transcription (Stat) 2 Activation.J Biol Chem, Vol. 274, Issue 7, 4045-4052, February 12, 1999 . Muller M, Briscoe J, Laxton C, Guschin D, Ziemiecki A, Silvennoinen O, Harpur AG, Barbieri G, Witthuhn BA, Schindler C, et al.The protein tyrosine kinase JAK1 complements defects in interferon-alpha/beta and -gamma signal transduction. Nature. 1993 Nov 11;366(6451):129-35.; PMID 11325598, 9933596, 8232552)
- STAT1-IRF9-STAT2 (ISGF3)complex (STAT1 {phosphorylated}:STAT2 {phosphorylated}:IRF9) [Nucleus] => OAS mRNA [Nucleus] (transcription; . David E. Levy and Adolfo García-Sastreb. The virus battles: IFN induction of the antiviral state and mechanisms of viral evasion. Cytokine & Growth Factor Reviews Volume 12, Issues 2-3 , June 2001, Pages 143-156 .Austin BA, James C, Silverman RH, Carr DJ. Critical role for the oligoadenylate synthetase/RNase L pathway in response to IFN-beta during acute ocular herpes simplex virus type 1 infection.J Immunol. 2005 Jul 15;175(2):1100-6.; PMID 11325598, 16002711)
- STAT1-IRF9-STAT2 (ISGF3)complex (STAT1 {phosphorylated}:STAT2 {phosphorylated}:IRF9) [Nucleus] => MXA mRNA [Nucleus] (transcription; . David E. Levy and Adolfo García-Sastreb. The virus battles: IFN induction of the antiviral state and mechanisms of viral evasion. Cytokine & Growth Factor Reviews Volume 12, Issues 2-3 , June 2001, Pages 143-156 . Jin HK,Yamashita T,Ochiai K,Haller O,Watanabe T.Characterization and expression of the Mx1 gene in wild mouse species.Biochem Genet. 1998 Oct;36(9-10):311-22. .Hefti HP, Frese M, Landis H, Di Paolo C, Aguzzi A, Haller O, Pavlovic J.Human MxA protein protects mice lacking a functional alpha/beta interferon system against La crosse virus and other lethal viral infections. J Virol. 1999 Aug;73(8):6984-91. . Heim MH, Moradpour D, Blum HE. Expression of hepatitis C virus proteins inhibits signal transduction through the Jak-STAT pathway.J Virol. 1999 Oct;73(10):8469-75.; PMID 11325598, 9919357, 1040079, 10482599)
- STAT1-IRF9-STAT2 (ISGF3)complex (STAT1 {phosphorylated}:STAT2 {phosphorylated}:IRF9) [Nucleus] => PRK mRNA [Nucleus] (transcription; . David E. Levy and Adolfo García-Sastreb. The virus battles: IFN induction of the antiviral state and mechanisms of viral evasion. Cytokine & Growth Factor Reviews Volume 12, Issues 2-3 , June 2001, Pages 143-156 .Ryman KD,Meier KC,Meier KC,Nangle EM, Ragsdale SL,Korneeva NL,Korneeva NL,Rhoads RE, MacDonald MR, Klimstra WB.Sindbis virus translation is inhibited by a PKR/RNase L-independent effector induced by alpha/beta interferon priming of dendritic cells.J Virol. 2005 Feb;79(3):1487-99.; PMID 11325598, 15650175)
- STAT1-IRF9-STAT2 (ISGF3)complex (STAT1 {phosphorylated}:STAT2 {phosphorylated}:IRF9) [Nucleus] => IRF7 mRNA [Nucleus] (transcription; . David E. Levy and Adolfo García-Sastreb. The virus battles: IFN induction of the antiviral state and mechanisms of viral evasion. Cytokine & Growth Factor Reviews Volume 12, Issues 2-3 , June 2001, Pages 143-156; PMID 11325598)
- STAT1-IRF9-STAT2 (ISGF3)complex (STAT1 {phosphorylated}:STAT2 {phosphorylated}:IRF9) [Nucleus] => SOCS3 mRNA [Nucleus] (transcription)
- STAT1-IRF9-STAT2 (ISGF3)complex (STAT1 {phosphorylated}:STAT2 {phosphorylated}:IRF9) [Nucleus] => SOCS1 mRNA [Nucleus] (transcription)
- OAS mRNA [Nucleus] => OAS [Cytoplasm] (translation; . David E. Levy and Adolfo García-Sastreb. The virus battles: IFN induction of the antiviral state and mechanisms of viral evasion. Cytokine & Growth Factor Reviews Volume 12, Issues 2-3 , June 2001, Pages 143-156 .Austin BA, James C, Silverman RH, Carr DJ. Critical role for the oligoadenylate synthetase/RNase L pathway in response to IFN-beta during acute ocular herpes simplex virus type 1 infection.J Immunol. 2005 Jul 15;175(2):1100-6.; PMID 11325598, 16002711)
- OAS [Cytoplasm] => 2'5' Oligoadenylates [Cytoplasm] (. David E. Levy and Adolfo García-Sastreb. The virus battles: IFN induction of the antiviral state and mechanisms of viral evasion. Cytokine & Growth Factor Reviews Volume 12, Issues 2-3 , June 2001, Pages 143-156 .Austin BA, James C, Silverman RH, Carr DJ. Critical role for the oligoadenylate synthetase/RNase L pathway in response to IFN-beta during acute ocular herpes simplex virus type 1 infection.J Immunol. 2005 Jul 15;175(2):1100-6.; PMID 11325598, 16002711)
- 2'5' Oligoadenylates [Cytoplasm] => RNaseL-RNaseL [Cytoplasm] (. David E. Levy and Adolfo García-Sastreb. The virus battles: IFN induction of the antiviral state and mechanisms of viral evasion. Cytokine & Growth Factor Reviews Volume 12, Issues 2-3 , June 2001, Pages 143-156 .Austin BA, James C, Silverman RH, Carr DJ. Critical role for the oligoadenylate synthetase/RNase L pathway in response to IFN-beta during acute ocular herpes simplex virus type 1 infection.J Immunol. 2005 Jul 15;175(2):1100-6.; PMID 11325598, 16002711)
- PRK mRNA [Nucleus] => PRK [Cytoplasm] (translation; .Vattem KM,Staschke KA,Wek RC. Mechanism of activation of the double-stranded-RNA-dependent protein kinase, PKR: role of dimerization and cellular localization in the stimulation of PKR phosphorylation of eukaryotic initiation factor-2 (eIF2).Eur J Biochem. 2001 Jul;268(13):3674-84.Click here to read Links .Zhang F, Romano PR, Nagamura-Inoue T, Tian B, Dever TE, Mathews MB, Ozato K, Hinnebusch AG. Binding of double-stranded RNA to protein kinase PKR is required for dimerization and promotes critical autophosphorylation events in the activation loop. J Biol Chem. 2001 Jul 6;276(27):24946-58. Epub 2001 May 3. . Silva AM, Whitmore M, Xu Z, Jiang Z, Li X, Williams BR. Protein kinase R (PKR) interacts with and activates mitogen-activated protein kinase kinase 6 (MKK6) in response to double-stranded RNA stimulation.J Biol Chem. 2004 Sep 3;279(36):37670-6.; PMID 11432733, 11337501, 15229216)
- PRK [Cytoplasm] => 2xPRK {phosphorylated} [Cytoplasm] (catalysed by dsRNA [Cytoplasm]; .Vattem KM,Staschke KA,Wek RC. Mechanism of activation of the double-stranded-RNA-dependent protein kinase, PKR: role of dimerization and cellular localization in the stimulation of PKR phosphorylation of eukaryotic initiation factor-2 (eIF2).Eur J Biochem. 2001 Jul;268(13):3674-84.Click here to read Links .Zhang F, Romano PR, Nagamura-Inoue T, Tian B, Dever TE, Mathews MB, Ozato K, Hinnebusch AG. Binding of double-stranded RNA to protein kinase PKR is required for dimerization and promotes critical autophosphorylation events in the activation loop. J Biol Chem. 2001 Jul 6;276(27):24946-58. Epub 2001 May 3. . Silva AM, Whitmore M, Xu Z, Jiang Z, Li X, Williams BR. Protein kinase R (PKR) interacts with and activates mitogen-activated protein kinase kinase 6 (MKK6) in response to double-stranded RNA stimulation.J Biol Chem. 2004 Sep 3;279(36):37670-6.; PMID 11432733, 11337501, 15229216)
- MKK6 [Cytoplasm] => MKK6 [Cytoplasm] (catalysed by 2xPRK {phosphorylated} [Cytoplasm], TAK1 {phosphorylated, active} [Cytoplasm]; . Silva AM, Whitmore M, Xu Z, Jiang Z, Li X, Williams BR. Protein kinase R (PKR) interacts with and activates mitogen-activated protein kinase kinase 6 (MKK6) in response to double-stranded RNA stimulation.J Biol Chem. 2004 Sep 3;279(36):37670-6. **[] Tetsuo Moriguchi Dagger, Noriyo Kuroyanagi, Kyoko Yamaguchi par , Yukiko Gotoh Dagger, Kenji Irie par , Takahisa Kano, Kyoko Shirakabe Dagger, Yoshinao Muro, Hiroshi Shibuya, Kunihiro Matsumoto par , Eisuke Nishida Dagger par and Masatoshi Hagiwara A Novel Kinase Cascade Mediated by Mitogen-activated Protein Kinase Kinase 6 and MKK3.JBC Volume 271, Number 23, Issue of June 7, 1996 pp. 13675-13679.; PMID 15229216, 8663074)
- eiF2alpha {active} [Cytoplasm] => eiF2alpha {phosphorylated} [Cytoplasm] (catalysed by 2xPRK {phosphorylated} [Cytoplasm]; . Hebner CM, Wilson R, Rader J, Bidder M, Laimins LA.Human papillomaviruses target the double-stranded RNA protein kinase pathway.J Gen Virol. 2006 Nov;87(Pt 11):3183-93.; PMID 17030851)
- 2xPRK {phosphorylated} [Cytoplasm] => FADD [Cytoplasm] (.Balachandran S,Kim CN,Yeh WC,Mak TW,Bhalla K,Barber GN. Activation of the dsRNA-dependent protein kinase, PKR, induces apoptosis through FADD-mediated death signaling.EMBO J. 1998 Dec 1;17(23):6888-902.; PMID 9843495)
- 2xPRK {phosphorylated} [Cytoplasm] + TRAF2 [Cytoplasm] => PRK-TRAF2 (2xPRK {phosphorylated}:TRAF2) [Cytoplasm] (. Gil J, Garcia MA, Gomez-Puertas P, Guerra S, Rullas J, Nakano H, Alcami J, Esteban M. TRAF family proteins link PKR with NF-kappa B activation.Mol Cell Biol. 2004 May;24(10):4502-12.; PMID 15121867)
- 2xPRK {phosphorylated} [Cytoplasm] => TRAF6/TAB1/2/TAK1 (TAB2 {phosphorylated}:TAB1:TRAF6:TAK1 {phosphorylated}) [Cytoplasm] (uncertain step; . Jiang Z, Zamanian-Daryoush M, Nie H, Silva AM, Williams BR, Li X. Poly(I-C)-induced Toll-like receptor 3 (TLR3)-mediated activation of NFkappa B and MAP kinase is through an interleukin-1 receptor-associated kinase (IRAK)-independent pathway employing the signaling components TLR3-TRAF6-TAK1-TAB2-PKR . J Biol Chem. 2003 May 9;278(19):16713-9.; PMID 12609980)
- eiF2alpha {phosphorylated} [Cytoplasm] inhibits Viral protein expression [Cytoplasm] (. Hebner CM, Wilson R, Rader J, Bidder M, Laimins LA.Human papillomaviruses target the double-stranded RNA protein kinase pathway.J Gen Virol. 2006 Nov;87(Pt 11):3183-93.; PMID 17030851)
- CASP8 [Cytoplasm] => CASP8_CLEAVED {active} [Cytoplasm] (catalysed by FADD [Cytoplasm], TNFR1-TNF-FADD-TRADD complex (TNFR1:FADD:TNFalpha:TRADD) [Cytoplasm]; . Shu HB, Takeuchi M, Goeddel DV. The tumor necrosis factor receptor 2 signal transducers TRAF2 and c-IAP1 are components of the tumor necrosis factor receptor 1 signaling complex. Proc Natl Acad Sci U S A. 1996 Nov 26;93(24):13973-8. .Hsu H, Shu HB, Pan MG, Goeddel DV. TRADD-TRAF2 and TRADD-FADD interactions define two distinct TNF receptor 1 signal transduction pathways.Cell. 1996 Jan 26;84(2):299-308..Takahashi K, Kawai T, Kumar H, Sato S, Yonehara S, Akira S. Roles of caspase-8 and caspase-10 in innate immune responses to double-stranded RNA. J Immunol. 2006 Apr 15;176(8):4520-4. .Takahashi K, Kawai T, Kumar H, Sato S, Yonehara S, Akira S. Roles of caspase-8 and caspase-10 in innate immune responses to double-stranded RNA. J Immunol. 2006 Apr 15;176(8):4520-4. .Balachandran S,Kim CN,Yeh WC,Mak TW,Bhalla K,Barber GN. Activation of the dsRNA-dependent protein kinase, PKR, induces apoptosis through FADD-mediated death signaling.EMBO J. 1998 Dec 1;17(23):6888-902.; PMID 8943045, 8565075, 16585540, 9843495)
- CASP10 [Cytoplasm] => CASP10_CLEAVED [Cytoplasm] (catalysed by FADD [Cytoplasm]; .Takahashi K, Kawai T, Kumar H, Sato S, Yonehara S, Akira S. Roles of caspase-8 and caspase-10 in innate immune responses to double-stranded RNA. J Immunol. 2006 Apr 15;176(8):4520-4.; PMID 16585540)
- TNFR1 [Cytoplasm] + TRADD [Cytoplasm] => TNFR1-TNF-FADD-TRADD complex (TNFR1:FADD:TNFalpha:TRADD) [Cytoplasm] (catalysed by FADD [Cytoplasm]; . Shu HB, Takeuchi M, Goeddel DV. The tumor necrosis factor receptor 2 signal transducers TRAF2 and c-IAP1 are components of the tumor necrosis factor receptor 1 signaling complex. Proc Natl Acad Sci U S A. 1996 Nov 26;93(24):13973-8. .Hsu H, Shu HB, Pan MG, Goeddel DV. TRADD-TRAF2 and TRADD-FADD interactions define two distinct TNF receptor 1 signal transduction pathways.Cell. 1996 Jan 26;84(2):299-308. . Kelliher MA, Grimm S, Ishida Y, Kuo F, Stanger BZ, Leder P.The death domain kinase RIP mediates the TNF-induced NF-kappaB signal.Immunity. 1998 Mar;8(3):297-303.; PMID 8943045, 8565075, 9529147)